bis(tungstenpterin) cofactor biosynthesis

Organisms with evidence: Escherichia coli str. K-12 substr. MG1655, Homo sapiens, Arabidopsis thaliana, Pyrococcus furiosus, Pyrococcus abyssi
Source: MetaCyc
The source copy stores no step order; order and directions below are inferred from shared metabolites.

Reaction steps:
1. H+ + molybdopterin + ATP => molybdopterin adenine dinucleotide + diphosphate (EC 2.7.7.75; RXN-8344)
   enzyme: molybdopterin adenylyltransferase [Escherichia coli], encoded by mog (b0009); cofactors: Mg2+; located in cytosol
   enzyme: molybdopterin adenylyltransferase, gene not recorded (protein molybdopterin adenylyltransferase/molybdotransferase); cofactors: Mg2+; inhibited by diphosphate
   enzyme: molybdopterin adenylyltransferase [Homo sapiens], encoded by GPHN (Q9NQX3); located in cytoskeleton
   enzyme: molybdopterin adenylyltransferase [Arabidopsis thaliana], encoded by cnx1
   enzyme: molybdopterin adenylyltransferase [Pyrococcus furiosus], encoded by moaB (PF0372)
2. tungstate [out] + ATP + H2O => tungstate + ADP + phosphate + H+ (EC 7.3.2.6; TRANS-RXN-242B)
   no enzyme is linked to this step in the database
3. molybdopterin adenine dinucleotide + tungstate + H+ => WO2(OH)-molybdopterin cofactor + AMP + H2O (EC 2.10.1.M2; RXN-21297)
   enzyme: molybdopterin tungstentransferase [Pyrococcus abyssi], encoded by moeA2 (Q9V1A7)
   follows step 1
4. WO2(OH)-molybdopterin cofactor + molybdopterin + H+ => bis(tungstenpterin) cofactor + H2O (EC 2.10.1.M1; RXN-21296)
   no enzyme is linked to this step in the database

Genes (5): mog, GPHN, cnx1, moaB, moeA2

Identifier: PWY-8167
Pathway class: Molybdenum-Containing Cofactor Biosynthesis
Expected taxonomic range: Archaea; Bacteria
